A compound

[Properties]
* Formula: C70H110O36
* Exact mass: 1526.6777
* Mol weight: 1527.60

[Reactions]
* Quillaic acid 3-O-alpha-L-rhamnosyl-1,3-(beta-D-galactosyl-1,2)-beta-D-glucuronide-28-O-beta-D-xylosyl-1,4-alpha-L-rhamnosyl-1,2-beta-D-fucoside + UDP-D-xylose <=> this compound + UDP (R13164, EC 2.4.2.-)

[Pathways]
* Biosynthesis of various plant secondary metabolites (map00999)

This compound is Quillaic acid 3-O-alpha-L-rhamnosyl-1,3-(beta-D-galactosyl-1,2)-beta-D-glucuronide-28-O-beta-D-xylosyl-1,3-beta-D-xylosyl-1,4-alpha-L-rhamnosyl-1,2-beta-D-fucoside.
KEGG compound C22663
Also called: Quillaic acid 3-O-alpha-L-Rha-(1->3)-[beta-D-Gal-(1->2)]-beta-D-GlcA-28-O-beta-D-Xyl-(1->3)-beta-D-Xyl-(1->4)-alpha-L-Rha-(1->2)-beta-D-Fuc

[Cross-references]
* PubChem: 497620022
